RHEA:43232: isatin hydrolase

Enzyme classification: EC 3.5.2.20, isatin hydrolase
Equation: isatin + H2O = isatinate + H(+)
Left side:
- isatin: CHEBI:27539; formula C8H5NO2, charge 0; SMILES O=C1Nc2ccccc2C1=O
- H2O [water]: CHEBI:15377; formula H2O, charge 0; SMILES O
Right side:
- isatinate [2-aminophenylglyoxylate]: CHEBI:82904; formula C8H6NO3, charge -1; SMILES Nc1ccccc1C(=O)C(=O)[O-]
- H(+) [hydron]: CHEBI:15378; formula H, charge 1; SMILES [H+]
Reaction SMILES (left to right): O=C1NC2=C(C=CC=C2)C1=O.[H]O[H]>>NC1=C(C(=O)C(=O)[O-])C=CC=C1.[H+]
Status: approved, chemically balanced.
Cross-references: MetaCyc RXN-3944; KEGG R11181

Enzymes curated in Swiss-Prot (1 proteins, 1 organisms):
- Roseibium aggregatum (strain ATCC 25650 / DSM 13394 / JCM 20685 / NBRC 16684 / NCIMB 2208 / IAM 12614 / B1) (Stappia aggregata): SIAM614_09648, Isatin hydrolase (A0NLY7; experimental; PMID:24917679)

Literature: PMID:24917679
